MNXR164949: reaction in the MetaNetX namespace

Reaction: a [histone H3]-N6-methyl-L-lysine-4 (MNXM1089747) + S-adenosyl-L-methionine (MNXM1363767) = a [histone H3]-N6,N6-dimethyl-L-lysine-4 (MNXM1089748) + S-adenosyl-L-homocysteine (MNXM1102167) + H(+) (MNXM1)
Mass and charge balanced.
Compounds:
- a [histone H3]-N6-methyl-L-lysine-4 (MNXM1089747; metacycM:Histone-H3-K4m1), C7H15N2O*2, charge 1, SMILES [*]N[C@@H](CCCC[NH2+]C)C([*])=O
- S-adenosyl-L-methionine (MNXM1363767; chebi:59789), C15H23N6O5S, charge 1, SMILES C[S+](CC[C@H]([NH3+])C(=O)[O-])C[C@H]1O[C@@H](N2C=NC3=C2N=CN=C3N)[C@H](O)[C@@H]1O
- a [histone H3]-N6,N6-dimethyl-L-lysine-4 (MNXM1089748; metacycM:Histone-H3-K4m2), C8H17N2O*2, charge 1, SMILES [*]N[C@@H](CCCC[NH+](C)C)C([*])=O
- S-adenosyl-L-homocysteine (MNXM1102167; chebi:57856), C14H20N6O5S, charge 0, SMILES NC1=NC=NC2=C1N=CN2[C@@H]1O[C@H](CSCC[C@H]([NH3+])C(=O)[O-])[C@@H](O)[C@H]1O
- H(+) (MNXM1; mnx:PROTON), H, charge 1, SMILES [H+]

The same reaction in each source database:
- MetaCyc RXN-20604: S-adenosyl-L-methionine + a [histone H3]-N6-methyl-L-lysine-4 => S-adenosyl-L-homocysteine + a [histone H3]-N6,N6-dimethyl-L-lysine-4 + H+
